EC 1.1.1.112: indanol dehydrogenase

Reaction catalysed:
- (S)-indan-1-ol + NAD(+) = indan-1-one + NADH + H(+)
- (S)-indan-1-ol + NADP(+) = indan-1-one + NADPH + H(+)
Comments:
- 3(20)alpha-hydroxysteroids are also oxidized, more slowly.
Class: Oxidoreductases (EC 1.-.-.-) > Acting on the CH-OH group of donors (EC 1.1.-.-) > With NAD(+) or NADP(+) as acceptor (EC 1.1.1.-)
Rhea reactions: (S)-indan-1-ol + NAD(+) = indan-1-one + NADH + H(+) (RHEA:16317); (S)-indan-1-ol + NADP(+) = indan-1-one + NADPH + H(+) (RHEA:16321)
Pathways recorded on its proteins:
- Steroid metabolism (5)

Swiss-Prot proteins (5 in 4 organisms):
- Homo sapiens (Human): AKR1C1 (Q04828), AKR1C2 (P52895)
- Macaca fascicularis (Crab-eating macaque) (Cynomolgus monkey): AKR1C1 (Q95JH7)
- Macaca fuscata fuscata (Japanese macaque): AKR1C1 (Q95JH6)
- Pongo abelii (Sumatran orangutan) (Pongo pygmaeus abelii): AKR1C1 (Q5REQ0)
